EC 1.5.3.20: N-alkylglycine oxidase (BRENDA)
Reaction: N-alkylglycine + H2O + O2 = alkylamine + glyoxalate + H2O2
Class: Oxidoreductases > Acting on the CH-NH group of donors > With oxygen as acceptor
Synonyms: N-carboxymethylalkylamine:oxygen oxidoreductase (decarboxymethylating)